Organism: Homo sapiens
Source: miRTarBase
Content: experimentally tested microRNA to target interactions; genes are those of the organism named

Weak evidence from HITS-CLIP, PMID 19536157 (4):
GALNT10 LRRC2 MOB3A PSG4

Weak evidence from HITS-CLIP, PMID 23313552 (1):
SLC39A1

Weak evidence from HITS-CLIP, PMID 23824327 (23):
- IQSEC1 (IQ motif and Sec7 domain ArfGEF 1)
- FAIM2 (Fas apoptotic inhibitory molecule 2)
- TENT5A (terminal nucleotidyltransferase 5A)
- PTCHD3 (patched domain containing 3 (gene/pseudogene))
- HEYL (hes related family bHLH transcription factor with YRPW motif like)
- PTGR2 (prostaglandin reductase 2)
- RPAP2 (RNA polymerase II associated protein 2)
- WDR37 (WD repeat domain 37)
- HIPK1 (homeodomain interacting protein kinase 1)
- XKR4 (XK related 4)
- HARBI1 (harbinger transposase derived 1)
- METTL2B (methyltransferase 2B, tRNA N3-cytidine)
- CXCL5 (C-X-C motif chemokine ligand 5)
- KCNJ10 (potassium inwardly rectifying channel subfamily J member 10)
- F2 (coagulation factor II, thrombin)
- PIGG (phosphatidylinositol glycan anchor biosynthesis class G (EMM blood group))
- MMAB (metabolism of cobalamin associated B)
- C1orf210 (chromosome 1 open reading frame 210)
- ARL17B (ARF like GTPase 17B)
- GLIS3 (GLIS family zinc finger 3)
- ZNF28 (zinc finger protein 28)
- CNTROB (centrobin, centriole duplication and spindle assembly protein)
- TBC1D13 (TBC1 domain family member 13)

Weak evidence from HITS-CLIP, PMID 27418678 (4):
CNNM3 LUC7L PRRT3 SEPTIN14

Weak evidence from PAR-CLIP, PMID 21572407 (1):
- CNEP1R1 (CTD nuclear envelope phosphatase 1 regulatory subunit 1)

Weak evidence from PAR-CLIP, PMID 22100165 (1):
ATP5F1C

Weak evidence from PAR-CLIP, PMID 23592263 (1):
- FEM1B (fem-1 homolog B)

Weak evidence from PAR-CLIP, PMID 24398324 (1):
SPPL2A

Weak evidence from PAR-CLIP, PMID 26701625 (3):
- WEE1 (WEE1 G2 checkpoint kinase)
- REEP4 (receptor accessory protein 4)
- LIF (LIF interleukin 6 family cytokine)

Weak evidence from PAR-CLIP, PMID 27292025 (3):
GPR75, SOCS5, OLFML2A

microRNA: hsa-miR-3655
